# L10_leader regulon

Organism: Thermotoga neapolitana DSM 4359
Source: RegPrecise 3
Regulator type: RNA regulatory element
Size: 2 genes in 1 operons
Method: comparative genomics reconstruction; positions are relative to the first gene's start codon

Regulated operons:
Operon rplJ-rplL
  Element: AACAAATAGCCGAGC... at -137 (score 32.3)
  rplJ (CTN_0217): LSU ribosomal protein L10p (P0)
  rplL (CTN_0216): LSU ribosomal protein L7/L12 (P1/P2)

Biological process: Ribosome biogenesis
Regulator family: RF00557
Regulog: L10_leader - Thermotogales
